LldR regulon
Geobacter uraniumreducens Rf4, RegPrecise 3

Biological process: Lactate utilization
Effector: L-lactate
Regulator family: GntR/Others
Regulator locus tag: Gura_2197, Gura_0158
Regulog: LldR - Desulfuromonadales
Regulator type: Transcription factor
Regulation mode: repressor
Size: 7 genes in 3 operons
Method: comparative genomics reconstruction; positions are relative to the first gene's start codon

Regulated operons:
- lldG-lldEF. Sites: AAGTTGTATTACCAATT at -339 (score 5.6); ATGTGGTTATACATTTT at -231 (score 3.7). Genes: lldG (Gura_0153): L-lactate dehydrogenase, hypothetical protein subunit LldG; lldEF (Gura_0152): L-lactate dehydrogenase, Fe-S oxidoreductase subunit LldE / L-lactate dehydrogenase, Iron-sulfur cluster-binding subunit LldF.
- lldP-glcD-glcF-lldR. Sites: AAATTGTAATACCATAT at -303 (score 4.7); AAATGGTAATACCAACA at -195 (score 5.2). Genes: lldP (Gura_2200): L-lactate permease; glcD (Gura_2199): Predicted glycolate dehydrogenase, 2-subunit type (EC 1.1.99.14), iron-sulfur subunit GlcD; glcF (Gura_2198): Predicted glycolate dehydrogenase, 2-subunit type (EC 1.1.99.14), iron-sulfur subunit GlcF; lldR (Gura_2197): Lactate-responsive regulator LldR, GntR family.
- lldP. Sites: AAAATGTATAACCACAT at -233 (score 3.7); AATTGGTAATACAACTT at -125 (score 5.6). Genes: lldP (Gura_0154): L-lactate permease.
